Organism: Bradyrhizobium sp. (strain ORS 278)

Member: Phosphoenolpyruvate carboxykinase (ATP), gene pckA (BRADO0741), UniProt A4YL90, EC 4.1.1.49
  oxaloacetate + ATP = phosphoenolpyruvate + ADP + CO2 [RHEA:18617]
  Cofactors: Mn(2+)
  Location: Cytoplasm
  Evidence for the pathway: by sequence model
Member: Triosephosphate isomerase, gene tpiA (BRADO4107), UniProt A4YVD3, EC 5.3.1.1
  D-glyceraldehyde 3-phosphate = dihydroxyacetone phosphate [RHEA:18585]
  Location: Cytoplasm
  Function: Involved in the gluconeogenesis. Catalyzes stereospecifically the conversion of dihydroxyacetone phosphate (DHAP) to D-glyceraldehyde-3-phosphate (G3P).
  Evidence for the pathway: by sequence model

Pathway: gluconeogenesis (carbohydrate biosynthesis) in Bradyrhizobium sp. (strain ORS 278).
